# EPO
Organism: Homo sapiens
Protein name: Erythropoietin

Receptors in cell-cell communication lists:
1. EPOR (Erythropoietin receptor): listed by Baccin 2019 (via LIANA), CellCall (via LIANA), CellChatDB (via LIANA), CellChatDB v2, CellPhoneDB (via LIANA), CellPhoneDB v5, CellTalkDB, Cellinker (via LIANA), ConnectomeDB2025, Guide to Pharmacology (via LIANA), HPMR (via LIANA), ICELLNET (via LIANA), ICELLNET v2, Kirouac 2010 (via LIANA), LIANA consensus, LRdb, NicheNet v1, NicheNet v2, OmniPath ligrecextra, Pavlicev 2017, Qiao 2014, Ramilowski 2015, connectomeDB2020, iTALK; EPO signalling; secreted signaling; KEGG: hsa04060; ligand-receptor; Cytokine: type 1; secreted ligand; literature supported; stimulation; PMID 9974393, 2163696, 16982323, 10318834, 9808045, 9442088, 11124255, 17327410, 9774108, 15358619, 8662939, 18586265, 29997244, 21889455, 9030560, 17145710, 23331499
2. EPHB4 (Ephrin type-B receptor 4): listed by CellPhoneDB (via LIANA), CellTalkDB, ConnectomeDB2025, ICELLNET v2, LIANA consensus, NicheNet v1, NicheNet v2, connectomeDB2020; Growth factor: Ephrins; secreted ligand; predicted; PMID 26481148, 25586589
3. CRLF3 (Cytokine receptor-like factor 3): listed by ConnectomeDB2025, LIANA consensus, connectomeDB2020; secreted ligand; PMID 28769759, 37168680
4. EFNB2 (Ephrin-B2): listed by CellPhoneDB (via LIANA)
5. EPOR+CSF2RB: listed by ICELLNET v2; Cytokine: type 1; PMID 15456912
6. KIT (Mast/stem cell growth factor receptor Kit): listed by NicheNet v1; predicted